Organism: Deinococcus-Thermus
Source: RegPrecise 3
Regulator type: RNA regulatory element
Genomes: Thermus thermophilus HB27 (4 genes); Thermus aquaticus Y51MC23 (3 genes); Deinococcus deserti VCD115 (1 genes)

Regulated gene orthologs, most conserved first:
- ykoY (Membrane protein TerC, possibly involved in tellurium resistance): 3 of 3 genomes (TTC0142, TaqDRAFT_4462, Deide_1p00590)
- yugP (Zn-dependent protease-like protein): 2 of 3 genomes (TTC0540, TaqDRAFT_5380)
- ykoX (DedA family protein): 1 of 3 genomes (TTC0141)

Regulog: yybP-ykoY - Deinococcus-Thermus
Regulator family: RF00080
